Apelin-13 Regulates Angiotensin II-Induced Cx43 Downregulation and Autophagy via the AMPK/mTOR Signaling Pathway in HL-1 Cells
Apelin-13 Regulates Angiotensin II-Induced Cx43 Downregulation and Autophagy via the AMPK/mTOR Signaling Pathway in HL-1 Cells. Yifan CHEN, et al. Physiol Res. 2020 Oct;69(5):813-822. PMC8549912, F5

Functional pathway diagram. Schematic representation showing that apelin-13 increased autophagy and Cx43 expression through an AMPK/mTOR signaling pathway but decreased cell hypertrophy in HL-1 cells. In addition, increased autophagy decreased the expression of Cx43 and promoted cell hypertrophy.

Candidate Homo sapiens genes, from OCR of the figure and alias matching: ASGR1, ITLN1, PRKAA1, PRKAA2, PRKAB1, PRKAB2, PRKAG1, PRKAG2, PRKAG3, MTOR, GTF2H1, SQSTM1, KHDRBS1, NUP62, DCTN4, MAP1LC3A, GJA1
